STAT5A (signal transducer and activator of transcription 5A)
Signalling relations curated in SPIKE. Organism: Homo sapiens.

- Member of: STAT (family)
- Upstream: MAPK8 activates (+) STAT5A by phosphorylation [Lukosz 2009, PMID 19737086]
- Upstream: PTPN6 inhibits (-) STAT5A by dephosphorylation [Paling 2002, PMID 12220225]
- Upstream: JAK1 activates (+) STAT5A by phosphorylation [Mirmohammadsadegh 2006, PMID 16741510] [Imada 2000, PMID 10781830]
- Upstream: JAK3 activates (+) STAT5A by phosphorylation [Pillet 2009, PMID 19414780]
- Upstream: PTPN11 inhibits (-) STAT5A by dephosphorylation [Paling 2002, PMID 12220225]
- Upstream: ABL1 activates (+) STAT5A by phosphorylation [Colicelli 2010, PMID 20841568] [Ilaria 1996, PMID 8940193]
- Upstream: EGFR activates (+) the regulation of AURKA by STAT5A by dephosphorylation, acting on STAT5A [Hung 2008, PMID 18586824]
- Upstream: ERBB4 activates (+) the regulation of CSN2 by STAT5A by transcription regulation, acting on STAT5A [Williams 2004, PMID 15534001]
- Upstream: EP300 activates (+) STAT5A by transcription regulation [Clevenger 2004, PMID 15509516]
- Downstream: STAT5A activates (+) AURKA by transcription regulation [Hung 2008, PMID 18586824]
- Downstream: STAT5A activates (+) CSN2 by transcription regulation [Williams 2004, PMID 15534001]
- Downstream: STAT5A activates (+) BCL2L1 by transcription regulation [Kieslinger 2000, PMID 10652277] [Grad 2000, PMID 11085453]
- Interacts with: EGFR [PMID 10358079]; ESR2 (IP) [PMID 11682624, 16189514]; ESR1 [PMID 15304355]; CSF2RB [PMID 10438956]; CRKL [PMID 11097834]; COPS5 (IP) [PMID 16713569]; IL2RB (IP) [PMID 10602027, 16189514]; CRK [PMID 11097834]; STAT3 [PMID 9398404]; KIT [PMID 10358045]; PPP2CA [PMID 11440634]; PTPN11 (IP) [PMID 16189514]; IL2RG (IP) [PMID 16189514]; CD247 (IP) [PMID 9880255, 16189514]; BRCA1 (IP) [PMID 16713569]; MAGEA12 (IP) [PMID 16189514]; PRTFDC1 (IP) [PMID 16189514]; PTPN1 [PMID 12237455]; NR3C1 (IP) [PMID 16189514]; JAK3 (IP) [PMID 16189514]; PPIB (IP) [PMID 16713569]; NMI (IP) [PMID 9989503, 16189514, 17085014]; BMX (IP) [PMID 16189514]; SRC (IP) [PMID 16189514]; STAT5B [PMID 8702919]
- Interacts with: SYK (IP) [PMID 16189514]; STAT1 [PMID 10358045]; TRA [PMID 9880255]; STAP2 [PMID 15611091]; CREBBP (Y2H) [PMID 17145710]; CPAP (IP) [PMID 16713569]